Reaction: Benzyloxycarbonyl-Gly-Leu-Gly-Gly (MNXM167207) + H2O (WATER) = N-benzyloxycarbonylglycine (MNXM4725) + Leu-Gly-Gly (MNXM729831)
Not balanced or not checked.
Compounds:
- Benzyloxycarbonyl-Gly-Leu-Gly-Gly (MNXM167207; sabiorkM:29512)
- H2O (WATER; mnx:WATER), H2O, charge 0, SMILES [H]O[H]
- N-benzyloxycarbonylglycine (MNXM4725; chebi:368997), C10H10NO4, charge -1, SMILES O=C([O-])CNC(=O)OCC1=CC=CC=C1
- Leu-Gly-Gly (MNXM729831; sabiorkM:25593), C10H19N3O4, charge 0, SMILES CC(C)CC(N)C(O)=NCC(O)=NCC(=O)O

The same reaction in each source database:
- SABIO-RK: H2O + Benzyloxycarbonyl-Gly-Leu-Gly-Gly = Leu-Gly-Gly + Benzyloxycarbonyl-Gly

Names: thermolysin
EC numbers: 3.4.24.27 (thermolysin)
Source identifiers: SABIO-RK 13846
MetaNetX MNXR132388
